momilactone A (cpd28882) in ModelSEED biochemistry

formula C20H26O3, charge 0, mass 314.424

Formed in:
- 3beta-Hydroxy-9beta-pimara-7,15-dien-19,6beta-olide <=> 2 H+ + momilactone A (rxn28868)
Consumed in:
- momilactone A <=> momilactone B (rxn28869)